Chvl regulon
Roseobacter sp. MED193, RegPrecise 3

Regulator family: OmpR
Regulator locus tag: MED193_16484
Regulog: Chvl - Rhodobacterales
Regulator type: Transcription factor
Size: 8 genes in 1 operons
Method: comparative genomics reconstruction; positions are relative to the first gene's start codon

Regulated operons:
Operon chvI-MED193_16489-chvG-Jann_0538-manX-MED193_16509-phbH-MED193_16519
  Site: GATTCG-(12)-GATTCG at -93 (score 8.2)
  chvI (MED193_16484): DNA-binding response regulator ChvI
  MED193_16489: Sensor histidine kinase ChvG (EC 2.7.3.-)
  chvG (MED193_16494): Sensor histidine kinase ChvG (EC 2.7.3.-)
  Jann_0538 (MED193_16499): HPr kinase/phosphorylase (EC 2.7.1.-) (EC 2.7.4.-)
  manX (MED193_16504): Uncharacterized P-loop ATPase protein UPF0042
  MED193_16509: PTS system IIA component, mannose/fructose/sorbose (Man) family
  phbH (MED193_16514): Phosphocarrier protein HPr EC=2.7.11.-
  MED193_16519: hypothetical protein
